Protein modification in Methanosarcina acetivorans (strain ATCC 35395 / DSM 2834 / JCM 12185 / C2A)

Class: Protein modification

Member: [Methyl coenzyme M reductase]-L-arginine C-5-methyltransferase, gene MA_4551, UniProt Q8THG6, EC 2.1.1.379
  L-arginyl-[methyl-coenzyme M reductase] + AH2 + 2 S-adenosyl-L-methionine = (5S)-C-methyl-L-arginyl-[methyl-coenzyme M reductase] + 5'-deoxyadenosine + L-methionine + A + S-adenosyl-L-homocysteine + 2 H(+) [RHEA:66028] PMID:29743535
  Cofactors: [4Fe-4S] cluster
  Function: Radical SAM methyltransferase that is responsible for the C(5)-methylation of 'Arg-285' of the methyl-coenzyme M reductase (MCR) subunit alpha McrA. This post-translational methylation, despite being not essential in vivo, plays a role for the stability and structural integrity of MCR.
  Evidence for the pathway: experimental (PMID:29743535)
